FABP1 (fatty acid binding protein 1, liver)
Signalling relations curated in SPIKE. Organism: Homo sapiens.

Interacts with: GRB2 (Y2H) [PMID 18624398]; PPARG (IP) [PMID 11226238, 16189514]; PPARA (IP) [PMID 16189514]